Relations of Homo sapiens GSTM3P1 in Comparative Toxicogenomics Database, through Pathway Commons

GSTM3P1 is affected by bisphenol A [PMID 36232920].